CRNKL1 (crooked neck pre-mRNA splicing factor-like 1 (Drosophila))
Signalling relations curated in SPIKE. Organism: Homo sapiens.

- Interacts with: DISC1 (Y2H) [PMID 17043677, 17145710]; CDC5L (Y2H) [PMID 17043677, 17145710]; YWHAB (Y2H) [PMID 17145710]